EC 4.1.1.2: oxalate decarboxylase (BRENDA) (part 3 of 4)
Reaction: oxalate + H+ = formate + CO2

Variants:
- construction of deletion mutant DELTA162-163 or inactive deletion mutant DELTA162-164, structure analysis, manganese content of mutant enzymes, overview; Bacillus subtilis [Just 2007]
- expression of the enzyme in transgenic lettuce, Lactuca sativa, plants confers resistance to Sclerotinia sclerotiorum, overview; Flammulina sp. [Dias 2006]
- mutation of Glu 333 present in domain II leads to a reduction in the activity of the enzyme; Bacillus subtilis [Karmakar 2013]
- oxdD insertional mutant AH2898 missing OxdD protein; Bacillus subtilis [Costa 2004]
- the decarboxylase can be converted into an oxidase by mutating amino acids of the Mn2+-binding lid that include Glu162 with specificity switches, Mn2+ content of mutant enzymes, overview; Bacillus subtilis [Burrell 2007]
- D297A (site-directed mutagenesis, the mutant shows reduced activity and altered kinetics compared to the wild-type enzyme); Bacillus subtilis [Just 2007]
- E101A (the mutant shows strongly decreased activity); Bacillus subtilis [Moomaw 2009]
- E101D (the mutant shows strongly decreased activity); Bacillus subtilis [Moomaw 2009]
- E101Q (the mutant shows strongly decreased activity); Bacillus subtilis [Moomaw 2009]
- E101Q/E280Q (the mutant shows strongly decreased activity); Bacillus subtilis [Moomaw 2009]
- E162A (Mn2+-binding site 1 mutant, inactive); Bacillus subtilis [Just 2004]
- E162A (site-directed mutagenesis, the mutant lacks both oxalate decarboxylase and oxalate oxidase activities, structure analysis); Bacillus subtilis [Just 2007]
- E162A/N163S/S164N (site-directed mutagenesis, the mutant shows highly reduced activity compared to the wild-type enzyme); Bacillus subtilis [Burrell 2007]
- E162D (site-directed mutagenesis, E162D mutant retains 29% of the decarboxylase activity compared to the wild-type enzyme); Bacillus subtilis [Just 2007]
- E162D (site-directed mutagenesis, the mutant enzyme shows altered kinetics and slightly reduced activity compared to the wild-type enzyme); Bacillus subtilis [Svedruzic 2007]
- E162Q (Mn2+-binding site 1 mutant, Vmax and kcat/Km is 1% that of wild-type); Bacillus subtilis [Just 2004]
- E162Q (site-directed mutagenesis, E162Q mutant retains only 1% of the decarboxylase activity compared to the wild-type enzyme); Bacillus subtilis [Just 2007]
- E162Q (site-directed mutagenesis, the mutant enzyme shows altered kinetics and reduced activity compared to the wild-type enzyme); Bacillus subtilis [Svedruzic 2007]
- E162Q/E333Q (site-directed mutagenesis, the mutant enzyme shows altered kinetics and reduced activity compared to the wild-type enzyme); Bacillus subtilis [Svedruzic 2007]
- E280A (the mutant shows strongly decreased activity); Bacillus subtilis [Moomaw 2009]
- E280D (the mutant shows strongly decreased activity); Bacillus subtilis [Moomaw 2009]
- E280Q (the mutant shows strongly decreased activity); Bacillus subtilis [Moomaw 2009]
- E333A (Mn2+-binding site 2 mutant, 4-6% of wild-type activity at pH 4, lower Km for oxalate, kcat/Km is 25% that of wild-type); Bacillus subtilis [Just 2004]
- E333A (mutant of the Mn-binding site in domain II, 25fold reduced formate production, 4fold reduced CO2 production); Bacillus subtilis [Anand 2002]
- E333A (site-directed mutagenesis, the mutant shows reduced oxalate decarboxylase and oxalate oxidase activities compared to the wild-type enzyme); Bacillus subtilis [Just 2007]
- E333D (site-directed mutagenesis, the mutant enzyme shows altered kinetics and reduced activity compared to the wild-type enzyme); Bacillus subtilis [Svedruzic 2007]
- E333Q (Mn2+-binding site 2 mutant, inactive); Bacillus subtilis [Just 2004]
- E333Q (site-directed mutagenesis, the mutant enzyme shows altered kinetics and reduced activity compared to the wild-type enzyme); Bacillus subtilis [Svedruzic 2007]
- E333Q (site-directed mutagenesis, the mutant lacks both oxalate decarboxylase and oxalate oxidase activities); Bacillus subtilis [Just 2007]
- E33D (site-directed mutagenesis, the mutant shows reduced activity and altered kinetics compared to the wild-type enzyme); Bacillus subtilis [Just 2007]
- H299A (site-directed mutagenesis, the mutant shows reduced activity and altered kinetics compared to the wild-type enzyme); Bacillus subtilis [Just 2007]
- R270A (Mn2+-binding site 2 mutant, kcat/Km is 3% that of wild-type); Bacillus subtilis [Just 2004]
- R270A (site-directed mutagenesis, the mutant shows altered kinetics compared to the wild-type enzyme); Bacillus subtilis [Just 2007]
- R270E (mutant with 20fold reduced CO2 production); Bacillus subtilis [Anand 2002]
- R270K (Mn2+-binding site 2 mutant, kcat/Km is 43% that of wild-type); Bacillus subtilis [Just 2004]
- R270K (site-directed mutagenesis, the mutant enzyme shows altered kinetics and reduced activity compared to the wild-type enzyme); Bacillus subtilis [Svedruzic 2007]
- R270Q (site-directed mutagenesis, the mutant shows altered kinetics compared to the wild-type enzyme); Bacillus subtilis [Just 2007]
- R92A (Mn2+-binding site 1 mutant, inactive); Bacillus subtilis [Just 2004]
- R92A (site-directed mutagenesis, the mutant lacks both oxalate decarboxylase and oxalate oxidase activities, structure analysis); Bacillus subtilis [Just 2007]
- R92K (Mn2+-binding site 1 mutant, kcat/Km is 7% that of wild-type); Bacillus subtilis [Just 2004]
- R92K (site-directed mutagenesis, the mutant enzyme shows altered kinetics and reduced activity compared to the wild-type enzyme); Bacillus subtilis [Svedruzic 2007]
- R92K (site-directed mutagenesis, the mutant lacks both oxalate decarboxylase and oxalate oxidase activities); Bacillus subtilis [Just 2007]
- R92K/R270K (site-directed mutagenesis, the mutant enzyme shows altered kinetics and reduced activity compared to the wild-type enzyme); Bacillus subtilis [Svedruzic 2007]
- S161A (site-directed mutagenesis, the mutant shows reduced activity and altered kinetics compared to the wild-type enzyme, structure analysis); Bacillus subtilis [Just 2007]
- S161A (the mutant shows increased specific activity compared to the wild type enzyme); Bacillus subtilis [Imaram 2011]
- S161D/E162A (site-directed mutagenesis, the mutant shows highly reduced activity compared to the wild-type enzyme); Bacillus subtilis [Burrell 2007]
- S161D/E162A/N163S (site-directed mutagenesis, almost inactive mutant); Bacillus subtilis [Burrell 2007]
- S161D/E162A/N163S/S164N (site-directed mutagenesis, almost inactive mutant); Bacillus subtilis [Burrell 2007]
- S161D/E162A/N163S/S164N/T165Q (site-directed mutagenesis, almost inactive mutant); Bacillus subtilis [Burrell 2007]
- S161D/E162S/N163S/S164N (site-directed mutagenesis, almost inactive mutant); Bacillus subtilis [Burrell 2007]
- S161D/N163S/S164N (site-directed mutagenesis, the mutant shows about 60% reduced activity compared to the wild-type enzyme); Bacillus subtilis [Burrell 2007]
- S161T (the mutant shows reduced specific activity compared to the wild type enzyme); Bacillus subtilis [Imaram 2011]
- S164A (site-directed mutagenesis, the mutant shows reduced activity and altered kinetics compared to the wild-type enzyme); Bacillus subtilis [Just 2007]
- T165P (site-directed mutagenesis, altered comformation with dominant conformation of the lid compared to the wild-type enzyme); Bacillus subtilis [Just 2007]
- T165S (site-directed mutagenesis, the T165S enzyme variant exhibits similar catalytic activity to wild-type enzyme when adjusted for the amount of Mn(II) incorporated into the recombinant protein); Bacillus subtilis [Saylor 2012]
- T165S (the mutant shows reduced specific activity compared to the wild type enzyme); Bacillus subtilis [Imaram 2011]
- T165V (site-directed mutagenesis, removal a conserved Arg/Thr hydrogen bonding interaction, the mutant exhibits impaired catalytic activity. The T165V OxDC variant exhibits a 15fold reduced catalytic efficiency and a lower level of oxalate consumption per dioxygen molecule compared to the wild-type); Bacillus subtilis [Saylor 2012]
- T165V (the catalytic efficiency for decarboxylase activity in the mutant is approximately ten times lower than in wild type); Bacillus subtilis [Twahir 2015]
- T165V (the mutant shows strongly reduced specific activity compared to the wild type enzyme); Bacillus subtilis [Imaram 2011]
- W132F (site-directed mutagenesis, the mutation causes structural changes in the N-terminal and C-terminal metal center, superimposing of the X-ray crystal structures of the Mn-containing wild-type enzyme, PDB ID 1UW8, and the Co-containing W132F enzyme mutant); Bacillus subtilis [Campomanes 2014]
- W132F (the mutant with increased manganese content shows reduced activity compared to the wild type enzyme); Bacillus subtilis [Zhu 2018]
- Y340F (mutant with 13fold reduced CO2 production); Bacillus subtilis [Anand 2002]

Subunits:
- the enzyme is composed of two cupin domains; Bacillus subtilis [Svedruzic 2007]
- the enzyme is composed of two cupin domains, each of which contains a Mn2+ ion coordinated by four identical conserved residues; Bacillus subtilis [Angerhofer 2007]
- x * 43000, SDS-PAGE; Bacillus subtilis [Costa 2004, Lee 2014]
- x * 44000, SDS-PAGE; Bacillus subtilis, Lactiplantibacillus plantarum [Zhu 2018, Sasikumar 2014a]
- x * 50000, deglycosylated form, calculated from the amino acid sequence; Flammulina velutipes [Kesarwani 2000]
- x * 55000, enzyme decglycosylated by endo-beta-N-acetylglucosaminidase, SDS-PAGE; Flammulina velutipes [Mehta 1991]
- x * 59000, SDS-PAGE; Trametes versicolor [Dutton 1994]
- x * 63000, SDS-PAGE; Lactiplantibacillus plantarum [Kotb 2018]
- x * 64000, SDS-PAGE and Western blot analysis; Agaricus bisporus [Kathiara 2000]
- x * 64000, glycosylated enzyme, SDS-PAGE; Flammulina velutipes [Mehta 1991]
- hexamer; Bacillus subtilis [Tanner 2001, Tabares 2009]
- hexamer (4 * 43000, crystal structure analysis); Bacillus subtilis [Chang 2004]
- hexamer (6 * 44000, recombinant YvrK, SDS-PAGE); Bacillus subtilis [Tanner 2001]
- hexamer (6 * 55000, SDS-PAGE); Flammulina velutipes [Kumar 2016]
- hexamer (functional ODC enzyme is a hexamer comprised of two trimers of the bicupin subunits); Bacillus subtilis, Aspergillus niger, Agaricus bisporus, Trametes versicolor, Flammulina velutipes, Aspergillus sp., Phanerodontia chrysosporium, Dichomitus squalens, Flammulina sp., Pandorea sp. [Maekelae 2010]
- hexamer (homohexamer, each subunit contains two similar, but distinct, manganese sites, only site 1 is catalytically active and site 2 is purely structural); Bacillus subtilis [Just 2007]
- homohexamer (monomeric and hexameric structure); Bacillus subtilis [Anand 2002]
- pentamer (5 * 44000, SDS-PAGE, 5 * 43407, calculated from the amino acid sequence, pentamer, but it is possible, that YvrK is actually a hexamer); Bacillus subtilis [Tanner 2000]
- x * 44000, recombinant His-tagged enzyme, SDS-PAGE; Bacillus subtilis [Sasikumar 2013]

Molecular weight:
- 104000 Da; Phanerodontia chrysosporium [Maekelae 2010]
- 104000-110000 Da; Dichomitus squalens [Maekelae 2010]
- 110000 Da (deglycosylated protein); Agaricus bisporus [Maekelae 2010]
- 118000 Da; Trametes versicolor [Maekelae 2010]
- 118000 Da (glycosylated protein); Agaricus bisporus [Maekelae 2010]
- 128000 Da; Flammulina velutipes [Maekelae 2010]
- 220000 Da (gel filtration); Bacillus subtilis [Tanner 2000]
- 222000 Da (recombinant YvrK, nondenaturing PAGE); Bacillus subtilis [Tanner 2001]
- 254000 Da (recombinant YvrK, gel filtration); Bacillus subtilis [Tanner 2001]
- 264000 Da; Bacillus subtilis [Anand 2002]
- 410000 Da (gel filtration); Flammulina velutipes [Kumar 2016]
- 43000 Da (4 * 43000, crystal structure analysis); Bacillus subtilis [Chang 2004]
- 43000 Da (SDS-PAGE); Agrobacterium tumefaciens [Shen 2008]
- 43000 Da (x * 43000, SDS-PAGE); Bacillus subtilis [Costa 2004]
- 43407 Da (5 * 44000, SDS-PAGE, 5 * 43407, calculated from the amino acid sequence, pentamer, but it is possible, that YvrK is actually a hexamer); Bacillus subtilis [Tanner 2000]
- 44000 Da (5 * 44000, SDS-PAGE, 5 * 43407, calculated from the amino acid sequence, pentamer, but it is possible, that YvrK is actually a hexamer); Bacillus subtilis [Tanner 2000]
- 44000 Da (6 * 44000, recombinant YvrK, SDS-PAGE); Bacillus subtilis [Tanner 2001]
- 44000 Da (SDS-PAGE); Bacillus subtilis [Kolandaswamy 2009]
- 44000 x * 44000, recombinant His-tagged enzyme, SDS-PAGE; Bacillus subtilis [Sasikumar 2013]
- 44700 Da (estimated from amino acid sequence); Agrobacterium tumefaciens [Shen 2008]
- 48400 Da (calculated from amino acid sequence); Trametes versicolor [Walz 2008]
- 50000 Da (x * 50000, deglycosylated form, calculated from the amino acid sequence); Flammulina velutipes [Kesarwani 2000]
- 55000 Da (x * 55000, enzyme decglycosylated by endo-beta-N-acetylglucosaminidase, SDS-PAGE); Flammulina velutipes [Mehta 1991]
- 560000 Da (the high apparent MW obtained by gel filtration can be due to the tendency of certain glycoproteins to interact noncovalently in solution, gel filtration); Flammulina velutipes [Mehta 1991]
- 59000 Da (x * 59000, SDS-PAGE); Trametes versicolor [Dutton 1994]
- 64000 Da (x * 64000, SDS-PAGE and Western blot analysis); Agaricus bisporus [Kathiara 2000]
- 64000 Da (x * 64000, glycosylated enzyme, SDS-PAGE); Flammulina velutipes [Mehta 1991]

pH optimum:
- pH-dependence of OxDC activity; Bacillus subtilis [Reinhardt 2003]
- 3; Flammulina velutipes [Mehta 1991]
- 3.5; Sclerotinia sclerotiorum [Liang 2015]
- 3.5 (soluble and immobilized enzyme); Bacillus subtilis [Lin 2011]
- 3.6; Agaricus bisporus [Kathiara 2000]
- 4; Cavia porcellus, Bacillus subtilis [Murthy 1981, Angerhofer 2007]
- 4 (assay at); Bacillus subtilis [Just 2004, Just 2007, Burrell 2007, Anbazhagan 2013]
- 4 (stopped assay at); Bacillus subtilis [Muthusamy 2006]
- 4.2 (assay at); Bacillus subtilis [Svedruzic 2007]
- 4.2 (maximally active near pH 4.2); Bacillus subtilis [Wolfenden 2011]
- 4.2-5.7 (assay at); Bacillus subtilis [Saylor 2012]
- 5; Bacillus subtilis, Lactiplantibacillus plantarum [Anand 2002, Tanner 2000, Lee 2014, Kotb 2018]
- 5 (Fourier transformation infrared spectroscopic assay at); Bacillus subtilis [Muthusamy 2006]
- 5 (assay at); Bacillus subtilis [Tanner 2001]
- 5.5; Bacillus subtilis [Koni 2017]
- 5.6; Aspergillus niger [Winestrand 2014]
- 6.1; uncultured fungus [Winestrand 2014]

pH range:
- active at low pH; Flammulina velutipes [Kesarwani 2000]
- inactive at pH 7.5; Bacillus subtilis [Anbazhagan 2013]
- 3-5 (about 20% of maximal activity at pH 3.0 and 5.0); Cavia porcellus [Murthy 1981]
- 3-5 (soluble and immobilized enzyme. When decreasing pH to 3.0, the soluble enzyme loses 76% of its original activity, but there is only 41% loss for the immobilized enzyme); Bacillus subtilis [Lin 2011]
- 3-7.5 (70% of maximum activity at pH 3, no activity at pH 7.5); Bacillus subtilis [Anand 2002, Tanner 2000]
- 4-6 (more than 70% activity between pH 4.0 and 6.0); Lactiplantibacillus plantarum [Kotb 2018]
- 4-6 (the enzyme activity is increased 4.4times when the pH increases from 4.0 to the optimum pH of 5.5. When pH increases from 5.5 to 6.0, enzyme activity is reduced 0.02times); Bacillus subtilis [Koni 2017]
- 4.2-6.7; Bacillus subtilis [Svedruzic 2007]
- 7.5 (not active above); Bacillus subtilis [Just 2004]

Temperature optimum:
- CO2 assay at room temperature; Bacillus subtilis [Anand 2002]
- 21-22 °C (assay at); Bacillus subtilis [Reinhardt 2003]
- 22 °C (assay at); Bacillus subtilis [Saylor 2012]
- 23 °C (assay at); Bacillus subtilis [Svedruzic 2007]
- 25 assay at; Bacillus subtilis [Sasikumar 2013]
- 25 °C (assay at); Bacillus subtilis [Anbazhagan 2013]
- 25 °C (stopped assay at); Bacillus subtilis [Muthusamy 2006]
- 26 °C (Fourier transformation infrared spectroscopic assay at); Bacillus subtilis [Muthusamy 2006]
- 26 °C (assay at); Bacillus subtilis [Tanner 2001, Just 2004, Just 2007]
- 28 °C; Bacillus subtilis [Lee 2014]
- 35 °C; Agaricus bisporus, Lactiplantibacillus plantarum [Kathiara 2000, Kotb 2018]
- 37 °C; Bacillus subtilis [Koni 2017]
- 37 °C (assay at); Bacillus subtilis [Costa 2004]
- 37 °C (formate assay); Bacillus subtilis [Anand 2002]
- 45-65 °C (assay at); Aspergillus niger, uncultured fungus [Winestrand 2014]
- 50 °C (soluble and immobilized enzyme); Bacillus subtilis [Lin 2011]

Temperature range:
- 1.7fold stimulation after incubation at 50°C for 10 min, may be due to inactivation of heat labile proteases; Cavia porcellus [Murthy 1981]
- 20-50 °C (more than 70% activity between 20 and 50°C); Lactiplantibacillus plantarum [Kotb 2018]
- 30-70 °C (the soluble enzyme shows at least more than 50% activity between 30 and 70°C. The immobilized enzyme almost retains its full maximum activity at 70°C (7% decrease of activity), while the soluble enzyme shows about 50% activity at 70°C); Bacillus subtilis [Lin 2011]

pI:
- 2.3 (the enzyme has two pI-values of 2.3 and 3.0); Trametes versicolor [Maekelae 2010]
- 2.5 (the enzyme has two pI-values at 2.5 and 3.3); Flammulina velutipes [Maekelae 2010]
- 2.6 (the enzyme has two pI-values at 2.6 and 4.2); Dichomitus squalens [Maekelae 2010]
- 3 (one of 2 isoenzymes); Agaricus bisporus [Kathiara 2000]
- 3 (the enzyme has two pI-values at 3.0 and 3.4); Agaricus bisporus [Maekelae 2010]
- 3 (the enzyme has two pI-values of 2.3 and 3.0); Trametes versicolor [Maekelae 2010]
- 3.3 (the enzyme has two pI-values at 2.5 and 3.3); Flammulina velutipes [Maekelae 2010]
- 3.4 (one of 2 isoenzymes); Agaricus bisporus [Kathiara 2000]
- 3.4 (the enzyme has two pI-values at 3.0 and 3.4); Agaricus bisporus [Maekelae 2010]
- 3.5 (isoelectric focusing); Lactiplantibacillus plantarum [Kotb 2018]
- 4.2 (recombinant enzyme mutant T165V has two isoelectric points at pH 4.2 and pH 5.7); Bacillus subtilis [Saylor 2012]
- 4.2 (the enzyme has two pI-values at 2.6 and 4.2); Dichomitus squalens [Maekelae 2010]
- 5.1 (predicted value); Bacillus subtilis [Anand 2002, Tanner 2000]
- 5.7 (recombinant enzyme mutant T165V has two isoelectric points at pH 4.2 and pH 5.7); Bacillus subtilis [Saylor 2012]
- 6.1 (determined using PhastSystem); Bacillus subtilis [Tanner 2000]
- 6.1 (experimentally determined value); Bacillus subtilis [Anand 2002]

pH stability:
- 3 (both the soluble and immobilized enzyme are stable after 6 h of treatment with buffer at a pH higher than 4.5, and no obvious activity decrease are observed. There is 36.9% activity preserved in the immobilized enzyme after 6 h of treatment with a pH 3.5 buffer, and 4.2% activity remains in the soluble enzyme); Bacillus subtilis [Lin 2011]

Thermal stability:
- 30 °C (30 min, in presence of 10% SDS, retains 45% of its activity); Flammulina velutipes [Mehta 1991]
- 47 °C (the enzyme is stable at pH 4.0-7.0 for 1 h); Lactiplantibacillus plantarum [Kotb 2018]
- 60 °C (30 min, in presence of 10% SDS, complete inactivation); Flammulina velutipes [Mehta 1991]
- 60-70 °C (both soluble and immobilized enzyme lose their activity continuously at 60°C treatment (1 h at pH 4.0). After thermal treatment for 10 min, 46.07% activity remains for the immobilized enzyme an keep 13.86% activity after 1 h of thermal treatment, while the soluble one loses its activity completely); Bacillus subtilis [Lin 2011]
- 70 °C (the enzyme is maximally stable till 70?C for 1 h); Lactiplantibacillus plantarum [Kotb 2018]
- 80 °C (20 min, 22% loss of activity); Flammulina velutipes [Mehta 1991]
- 96 °C (10 min, complete inactivation); Flammulina velutipes [Mehta 1991]

Stability:
- albumin, gelatin or surface-active non-ionic substances protect against thermal inactivation or denaturation by air; Aspergillus niger [Emiliani 1968]
- crystallization of OxDc noticeably increases the enzyme's specific activity and broadenes its pH-activity profile at both acidic pH 3.0 and neutral pH 7.0; Mus musculus [Grujic 2009]
- O2 pressures higher than 0.04 atm of O2 accelerate the denaturation of the enzyme even in the presence of o-phenylenediamine; Aspergillus niger [Emiliani 1968]
- p-phenylenediamine, o-diphenols, p-diphenols and p-aromatic diamines protect against thermal inactivation or denaturation by air; Aspergillus niger [Emiliani 1968]
- retains 45% of its activity after incubation with 10% SDS for 30 min at room temperature. Almost complete loss of activity after 30 min, in presence of 10% SDS; Flammulina velutipes [Mehta 1991]
- under the condition of enzyme/support ratio at 1:20, pH 9, with 1.5 M (NH4)2SO4, 22°C, and shaking at 30 rpm for 24 h, activity recovery of Eupergit C-immobilized enzyme reaches 90%; Bacillus subtilis [Lin 2011]
- unstable enzyme, loses activity during purification, undergoes partial precipitation during assays; Bacillus subtilis [Anand 2002]

Storage:
- -20°C, frozen in liquid nitrogen, pH buffered at or near 7, stable; Bacillus subtilis [Tanner 2000]
- 0-3°C, 0.2 M acetate buffer, pH 5.6, stable for several months; Aspergillus niger [Emiliani 1968]
- 4°C, 1 mg/ml protein, 0.02 M potassium acetate, more than 70% of the initial activity is retained after 4 months; Flammulina velutipes [Mehta 1991]

Oxidation stability:
- YvrK is occasionally prone to oxidation during the latter stages of the purification resulting in its dimerization, which is prevented by dithiothreitol; Bacillus subtilis [Tanner 2001]

Crystal structure:
- purified His6-tagged enzyme mutant T165V, sitting drop vapor diffusion method, mixing of 0.0012 ml of 6 mg/mL protein in 1 mM HEPES buffer, pH 7.5, with 0.0012 ml of precipitant solution containing 10% w/v PEG 6000 and 2 M NaCl, and equilibration against well solution, 17°C, 1 week, X-ray diffraction structure determination and analysis at 2.31 A resolution; Bacillus subtilis [Saylor 2012]
- purified recombinant enzyme, hanging drop vapor diffusion method, 0.001 m1 of 10 mg ml protein in 50 mM Tris-HCl, pH 8.5, containing 500 mM NaCl mixed with 0.001 ml of precipitant containing 4.5% w/v PEG 2000, 100 mM Tris-HCl, pH 8.5, 100 mM glycine, 5 mM DTT, and 0.5 mM MnCl2, suspended over 1 ml of precipitant at 18 °C, crystal cryoprotection by crystallization solution containing 25% w/v glycerol, X-ray diffraction structure determination and analysis at 1.80 A resolution, modelling; Bacillus subtilis [Burrell 2007]
- purified recombinant His6-tagged Mn(II)-substituted W132F enzyme mutant, hanging drop vapour diffusion method, mixing of 0.002 ml of 5 mg/ml protein in 100 mM Tris-HCl, pH 8.5, and 500 mM NaCl with.0.002 ml of well solution containing 100 mM Tris-HCl, pH 8.5, 2 M NaCl, and 10% PEG 6000, 17°C, 2 months, X-ray diffraction structure determination and analysis at 1.9-2.1 A resolution; Bacillus subtilis [Campomanes 2014]
- purified recombinant mutants R92A, DELTA162-163, S161A, and E162A, hanging-drop vapour diffusion method at 18°C, the mutants enzymes generally crystallize with 8-15% v/v PEG 8000, 0.1 M Tris, pH 8.5, and 0-15% xylitol, further method optimization for each mutant enzyme, X-ray diffraction structure determination and analysis at 2.0-3.1 A resolution, molecular modelling; Bacillus subtilis [Just 2007]
- recombinant OXDC, 3-dimensional structures in absence of formate and complexed with formate, hanging drop vapor diffusion technique, X-ray analysis; Bacillus subtilis [Anand 2002]
- recombinant OxdC, hanging drop vapour diffusion method, X-ray analysis; Bacillus subtilis [Just 2004]

References:
[Murthy 1981] Murthy, M.S.R.; Talwar, H.S.; Nath, R.; Thind, S.K. Oxalate decarboxylase from guinea pig liver (1981), IRCS Med. Sci. Libr. Compend., 9, 683-684.
[Emiliani 1968] Emiliani, E.; Riera, B. Enzymatic oxalate dcarboxylase in Aspergillus niger. II. Hydrogen peroxide formation and other characteristics of the oxalate decarboxylase (1968), Biochim. Biophys. Acta, 167, 414-421.
[Dutton 1994] Dutton, M.V.; Kathiara, M.; Gallagher, I.M.; Evans, C.S. Purification and characterization of oxalate decarboxylase from Coriolus versicolor (1994), FEMS Microbiol. Lett., 116, 321-326.
[Mehta 1991] Mehta, A.; Datta, A. Oxalate decarboxylase from Collybia velutipes. Purification, characterization, and cDNA cloning (1991), J. Biol. Chem., 266, 23548-23553.
[Anand 2002] Anand, R.; Dorrestein, P.C.; Kinsland, C.; Begley, T.P.; Ealick, S.E. Structure of oxalate decarboxylase from Bacillus subtilis at 1.75 A resolution (2002), Biochemistry, 41, 7659-7669.
[Reinhardt 2003] Reinhardt, L.A.; Svedruzic, D.; Chang, C.H.; Cleland, W.W.; Richards, N.G.J. Heavy atom isotope effects on the reaction catalyzed by the oxalate decarboxylase from Bacillus subtilis (2003), J. Am. Chem. Soc., 125, 1244-1252.
[Tanner 2000] Tanner, A.; Bornemann, S. Bacillus subtilis YvrK is an acid-induced oxalate decarboxylase (2000), J. Bacteriol., 182, 5271-5273.
[Costa 2004] Costa, T.; Steil, L.; Martins, L.O.; Volker, U.; Henriques, A.O. Assembly of an oxalate decarboxylase produced under sigmaK control into the Bacillus subtilis spore coat (2004), J. Bacteriol., 186, 1462-1474.
[Kesarwani 2000] Kesarwani, M.; Azam, M.; Natarajan, K.; Mehta, A.; Datta, A. Oxalate decarboxylase from Collybia velutipes. Molecular cloning and its overexpression to confer resistance to fungal infection in transgenic tobacco and tomato (2000), J. Biol. Chem., 275, 7230-7238.
[Tanner 2001] Tanner, A.; Bowater, L.; Fairhurst, S.A.; Bornemann, S. Oxalate decarboxylase requires manganese and dioxygen for activity. Overexpression and characterization of Bacillus subtilis YvrK and YoaN (2001), J. Biol. Chem., 276, 43627-43634.
[Just 2004] Just, V.J.; Stevenson, C.E.M.; Bowater, L.; Tanner, A.; Lawson, D.M.; Bornemann, S. A closed conformation of Bacillus subtilis oxalate decarboxylase OxdC provides evidence for the true identity of the active site (2004), J. Biol. Chem., 279, 19867-19874.
[Kathiara 2000] Kathiara, M.; Wood, D.A.; Evans, C.S. Detection and partial characterization of oxalate decarboxylase from Agaricus bisporus (2000), Mycol. Res., 104, 345-350.
[Chang 2004] Chang, C.H.; Svedruzic, D.; Ozarowski, A.; Walker, L.; Yeagle, G.; Britt, R.D.; Angerhofer, A.; Richards, N.G. EPR spectroscopic characterization of the manganese center and a free radical in the oxalate decarboxylase reaction: identification of a tyrosyl radical during turnover (2004), J. Biol. Chem., 279, 52840-52849.
[Svedruzic 2007] Svedruzic, D.; Liu, Y.; Reinhardt, L.A.; Wroclawska, E.; Cleland, W.W.; Richards, N.G. Investigating the roles of putative active site residues in the oxalate decarboxylase from Bacillus subtilis (2007), Arch. Biochem. Biophys., 464, 36-47.
[Just 2007] Just, V.J.; Burrell, M.R.; Bowater, L.; McRobbie, I.; Stevenson, C.E.; Lawson, D.M.; Bornemann, S. The identity of the active site of oxalate decarboxylase and the importance of the stability of active-site lid conformations (2007), Biochem. J., 407, 397-406.
[Muthusamy 2006] Muthusamy, M.; Burrell, M.R.; Thorneley, R.N.; Bornemann, S. Real-time monitoring of the oxalate decarboxylase reaction and probing hydron exchange in the product, formate, using fourier transform infrared spectroscopy (2006), Biochemistry, 45, 10667-10673.
[Burrell 2007] Burrell, M.R.; Just, V.J.; Bowater, L.; Fairhurst, S.A.; Requena, L.; Lawson, D.M.; Bornemann, S. Oxalate decarboxylase and oxalate oxidase activities can be interchanged with a specificity switch of up to 282,000 by mutating an active site lid (2007), Biochemistry, 46, 12327-12336.
[Angerhofer 2007] Angerhofer, A.; Moomaw, E.W.; Garcia-Rubio, I.; Ozarowski, A.; Krzystek, J.; Weber, R.T.; Richards, N.G. Multifrequency EPR studies on the Mn(II) centers of oxalate decarboxylase (2007), J. Phys. Chem. B, 111, 5043-5046.
[Dias 2006] Dias, B.B.; Cunha, W.G.; Morais, L.S.; Vianna, G.R.; Rech, E.L.; de Capdeville, G.; Aragao, F.J. Expression of an oxalate decarboxylase gene from Flammulina sp. in transgenic lettuce (Lactuca sativa) plants and resistance to Sclerotinia sclerotiorum (2006), Plant Pathol., 55, 187-193.
[Grujic 2009] Grujic, D.; Salido, E.C.; Shenoy, B.C.; Langman, C.B.; McGrath, M.E.; Patel, R.J.; Rashid, A.; Mandapati, S.; Jung, C.W.; Margolin, A.L. Hyperoxaluria is reduced and nephrocalcinosis prevented with an oxalate-degrading enzyme in mice with hyperoxaluria (2009), Am. J. Nephrol., 29, 86-93.
[Kolandaswamy 2009] Kolandaswamy, A.; George, L.; Sadasivam, S. Heterologous expression of oxalate decarboxylase in Lactobacillus plantarum NC8 (2009), Curr. Microbiol., 58, 117-121.
[Walz 2008] Walz, A.; Zingen-Sell, I.; Theisen, S.; Kortekamp, A. Reactive oxygen intermediates and oxalic acid in the pathogenesis of the necrotrophic fungus Sclerotinia sclerotiorum (2008), Eur. J. Plant Pathol., 120, 317-330.
[Shen 2008] Shen, Y.H.; Liu, R.J.; Wang, H.Q. Oxalate decarboxylase from Agrobacterium tumefaciens C58 is translocated by a twin arginine translocation system (2008), J. Microbiol. Biotechnol., 18, 1245-1251.
[Moomaw 2009] Moomaw, E.W.; Angerhofer, A.; Moussatche, P.; Ozarowski, A.; Garcia-Rubio, I.; Richards, N.G. Metal dependence of oxalate decarboxylase activity (2009), Biochemistry, 48, 6116-6125.
[Tabares 2009] Tabares, L.C.; Gaetjens, J.; Hureau, C.; Burrell, M.R.; Bowater, L.; Pecoraro, V.L.; Bornemann, S.; Un, S. pH-Dependent structures of the manganese binding sites in oxalate decarboxylase as revealed by high-field electron paramagnetic resonance (2009), J. Phys. Chem. B, 113, 9016-9025.
[Maekelae 2010] Maekelae, M.R.; Hilden, K.; Lundell, T.K. Oxalate decarboxylase: biotechnological update and prevalence of the enzyme in filamentous fungi (2010), Appl. Microbiol. Biotechnol., 87, 801-814.
[Imaram 2011] Imaram, W.; Saylor, B.T.; Centonze, C.P.; Richards, N.G.; Angerhofer, A. EPR spin trapping of an oxalate-derived free radical in the oxalate decarboxylase reaction (2011), Free Radic. Biol. Med., 50, 1009-1015.
[Wolfenden 2011] Wolfenden, R.; Lewis, C.A.; Yuan, Y. Kinetic challenges facing oxalate, malonate, acetoacetate, and oxaloacetate decarboxylases (2011), J. Am. Chem. Soc., 133, 5683-5685.
[Lin 2011] Lin, R.; Wu, R.; Huang, X.; Xie, T. Immobilization of oxalate decarboxylase to Eupergit and properties of the immobilized enzyme (2011), Prep. Biochem. Biotechnol., 41, 154-165.
[Saylor 2012] Saylor, B.T.; Reinhardt, L.A.; Lu, Z.; Shukla, M.S.; Nguyen, L.; Cleland, W.W.; Angerhofer, A.; Allen, K.N.; Richards, N.G. A structural element that facilitates proton-coupled electron transfer in oxalate decarboxylase (2012), Biochemistry, 51, 2911-2920.
[Sasikumar 2013] Sasikumar, P.; Gomathi, S.; Anbazhagan, K.; Selvam, G.S. Secretion of biologically active heterologous oxalate decarboxylase (OxdC) in Lactobacillus plantarum WCFS1 using homologous signal peptides (2013), BioMed Res. Int., 2013, 280432.
[Winestrand 2014] Winestrand, S.; Sjoede, A.; Cassland, P.; Hilden, L.; Nilvebrant, N.; Joensson, L. Evaluation of oxalate decarboxylases in industrial bleaching filtrates and in pulp-mill experiments (2014), Ind. Biotechnol., 10, 126-129.
[Campomanes 2014] Campomanes, P.; Kellett, W.F.; Easthon, L.M.; Ozarowski, A.; Allen, K.N.; Angerhofer, A.; Rothlisberger, U.; Richards, N.G. Assigning the EPR fine structure parameters of the Mn(II) centers in Bacillus subtilis oxalate decarboxylase by site-directed mutagenesis and DFT/MM calculations (2014), J. Am. Chem. Soc., 136, 2313-2323.
[Anbazhagan 2013] Anbazhagan, K.; Sasikumar, P.; Gomathi, S.; Priya, H.P.; Selvam, G.S. In vitro degradation of oxalate by recombinant Lactobacillus plantarum expressing heterologous oxalate decarboxylase (2013), J. Appl. Microbiol., 115, 880-887.
[Karmakar 2013] Karmakar, T.; Periyasamy, G.; Balasubramanian, S. CO2 migration pathways in oxalate decarboxylase and clues about its active site (2013), J. Phys. Chem. B, 117, 12451-12460.
[Zhu 2018] Zhu, W.; Reinhardt, L.A.; Richards, N.G.J. Second-shell hydrogen bond impacts transition-state structure in Bacillus subtilis oxalate decarboxylase (2018), Biochemistry, 57, 3425-3432 .
[Lee 2014] Lee, E.; Jeong, B.C.; Park, Y.H.; Kim, H.H. Expression of the gene encoding oxalate decarboxylase from Bacillus subtilis and characterization of the recombinant enzyme (2014), BMC Res. Notes, 7, 598 .
[Sasikumar 2014a] Sasikumar, P.; Gomathi, S.; Anbazhagan, K.; Baby, A.E.; Sangeetha, J.; Selvam, G.S. Genetically engineered Lactobacillus plantarum WCFS1 constitutively secreting heterologous oxalate decarboxylase and degrading oxalate under in vitro (2014), Curr. Microbiol., 69, 708-715 .
[Kotb 2018] Kotb, E. Production, purification and partial characterization for an oxalate decarboxylase (OxDcase) from the probiote Lactobacillus plantarum KSK-II (2018), Curr. Sci., 114, 835-844 .
[Twahir 2015] Twahir, U.T.; Stedwell, C.N.; Lee, C.T.; Richards, N.G.; Polfer, N.C.; Angerhofer, A. Observation of superoxide production during catalysis of Bacillus subtilis oxalate decarboxylase at pH 4 (2015), Free Radic. Biol. Med., 80, 59-66 .
[Liang 2015] Liang, X.; Moomaw, E.W.; Rollins, J.A. Fungal oxalate decarboxylase activity contributes to Sclerotinia sclerotiorum early infection by affecting both compound appressoria development and function (2015), Mol. Plant Pathol., 16, 825-836 .
[Koni 2017] Koni, T.; Rusma, R.; Hanim, C.; Zupriza, Z. Effect of pH and temperature on Bacillus subtilis FNCC 0059 oxalate decarboxylase activity (2017), Pak. J. Biol. Sci., 20, 436-441 .
[Kumar 2016] Kumar, V.; Chattopadhyay, A.; Ghosh, S.; Irfan, M.; Chakraborty, N.; Chakraborty, S.; Datta, A. Improving nutritional quality and fungal tolerance in soya bean and grass pea by expressing an oxalate decarboxylase (2016), Plant Biotechnol. J., 14, 1394-1405 .